MNXR184094: tRNA (uracil(54)-C(5))-methyltransferase

Reaction: S-adenosyl-L-homocysteine + H(+) + tRNA-containing-5Me-uridine54 = S-adenosyl-L-methionine + a uracil1498 in 16S rRNA
Mass and charge balanced.
EC numbers: 2.1.1.35 (tRNA (uracil(54)-C(5))-methyltransferase)

The same reaction in each source database:
- ModelSEED rxn41518: S-Adenosyl-L-methionine + 16S-rRNA-uracil1498 = S-Adenosyl-homocysteine + H+ + tRNA-containing-5Me-uridine54
